Mecom (MGI:MGI:95457)
Organism: Mus musculus
Type: Gene Ontology causal activity model

Annotated activities:
- Mecom has RNA polymerase II cis-regulatory region sequence-specific DNA binding; input Gata2 [direct assay: PMID 15889140]
- Mecom acts causally upstream of or within ureter morphogenesis [genetic interaction: PMID 21731775]
- Mecom acts causally upstream of or within regulation of cell population proliferation [mutant phenotype: PMID 15889140]
- Mecom acts causally upstream of or within inflammatory response [mutant phenotype: PMID 17029558]
- Mecom acts causally upstream of or within post-embryonic development [mutant phenotype: PMID 17029558]
- Mecom acts causally upstream of or within maintenance of cell number (occurs in brown adipocyte; occurs in brown fat) [genetic interaction: PMID 24703692]
- Mecom acts causally upstream of or within response to bacterium [mutant phenotype: PMID 17029558]
- Mecom acts causally upstream of or within embryonic forelimb morphogenesis (results in morphogenesis of forelimb) [mutant phenotype: PMID 17029558]
- Mecom acts causally upstream of or within positive regulation of brown fat cell differentiation [mutant phenotype: PMID 24703692]
- Mecom acts causally upstream of or within in utero embryonic development [mutant phenotype: PMID 17029558]
- Mecom acts causally upstream of or within embryonic hindlimb morphogenesis (results in morphogenesis of hindlimb bud) [mutant phenotype: PMID 17029558]
- Mecom acts causally upstream of or within pericardium development [mutant phenotype: PMID 17029558]
- Mecom acts causally upstream of or within embryonic forelimb morphogenesis (results in morphogenesis of hand) [mutant phenotype: PMID 17029558]
- Mecom acts causally upstream of or within positive regulation of transcription by RNA polymerase II (input Gata2) [direct assay: PMID 15889140]
- Mecom acts causally upstream of or within neutrophil homeostasis (occurs in blood) [mutant phenotype: PMID 17029558]
- Mecom acts causally upstream of or within forebrain development (results in development of forebrain) [mutant phenotype: PMID 17029558]